Organism: Homo sapiens
Source: OPM, membrane

Members (5):
1. CTNS, GBA2, MCOLN1, MCOLN3, SLC17A5

Category: Lysosome